Kinetic measurements of one enzymatic reaction
Homo sapiens: unspecific monooxygenase (EC 1.14.14.1).
  forward direction; recombinant; pH 7.4, 37 °C; Vmax/Km((-)-Bunitrolol) 2.4e+07 M^-1 s^-1, concentration((-)-Bunitrolol) 1e-07 to 5e-05 M, Vmax 0.002567 mol s^-1 mol^-1, Km((-)-Bunitrolol) 1.1e-07 M

Reaction: O2 + Reduced flavoprotein + (-)-Bunitrolol <-> H2O + Oxidized flavoprotein + (-)-4-Hydroxybunitrolol (SABIO-RK)
MetaNetX Reaction: MNXR134162